MNXR119658: quinol--cytochrome-c reductase

Reaction: 2 PMF [side 1] + 2 a reduced CycA1 cytochrome [side 1] + a ubiquinone [side 2] = 2 PMF [side 2] + 2 an oxidized CycA1 cytochrome [side 1] + a ubiquinol [side 2]
Not balanced or not checked. Transport between compartments.
EC numbers: 7.1.1.8 (quinol--cytochrome-c reductase)

The same reaction in each source database:
- MetaCyc RXN-15829: a ubiquinol [inside] + 2 an oxidized CycA1 cytochrome [outside] + 2 H+ [inside] => a ubiquinone [inside] + 2 a reduced CycA1 cytochrome [outside] + 4 H+ [outside]
